DVL (Dishevelled, dsh homolog)
Signalling relations curated in SPIKE. Organism: Homo sapiens.
cytoplasmic phosphoprotein that regulates cell proliferation, acting as a transducer molecule for developmental processes, including segmentation and neuroblast specification.

- Family with members: DVL2, DVL3, DVL1
- Upstream: heterotrimeric G-proteins/C activates (+) DVL by physical interaction. Drosophila [Egger-Adam 2010, PMID 19705439]
- Upstream: GNA13 activates (+) DVL by physical interaction [Turm 2010, PMID 21331223]
- Upstream: DIXDC1 activates (+) DVL by physical interaction [Liu 2011, PMID 21189423]
- Upstream: Frizzled activates (+) DVL by physical interaction [Yokoyama 2010, PMID 20940260] [Wong 2003, PMID 14636582]
- Upstream: SIRT1 activates (+) DVL by physical interaction [Holloway 2010, PMID 20439735]
- Upstream: PRICKLEs inhibits (-) DVL by physical interaction [Fujimura 2009, PMID 19788910]
- Upstream: CUL3-KLHL12 inhibits (-) DVL by polyubiquitination [Angers 2006, PMID 16547521]
- Upstream: VANGL activates (+) DVL by physical interaction [Wallingford 2006, PMID 16987888]
- Upstream: CK2 activates (+) DVL by phosphorylation [Song 2000, PMID 10806215]
- Upstream: NXN inhibits (-) DVL by physical interaction [Funato 2010, PMID 20187711]
- Upstream: CSNK1E activates (+) DVL by phosphorylation. Drosophila [Cong 2004, PMID 14966280]
- Upstream: PRKCD activates (+) DVL by phosphorylation [Wang 2009, PMID 19671746]
- Upstream: DACTs inhibits (-) DVL by physical interaction [Zhang 2006, PMID 16446366]
- Downstream: DVL inhibits (-) GSK3B by mrna stability [Ciani 2004, PMID 14734535] [Balaraman 2006, PMID 16568235]
- Downstream: DVL inhibits (-) RELA by physical interaction [Deng 2010, PMID 20628365]
- Downstream: DVL inhibits (-) Axin/GSK3  by physical interaction, acting on GSK3B [Liu 2005, PMID 16303557]
- Downstream: DVL activates (+) VANGL by physical interaction [Torban 2004, PMID 15456783]
- Interacts with: ROR2 [PMID 20215527, 21285348]; VANGL (IP) [PMID 15456783]; DACTs (IP) [PMID 21718540]; SIRT1 (IP) [PMID 20439735]